MNXR171595: reaction in the MetaNetX namespace

Reaction: L-cysteinyl-[protein] + itaconate = S-(2,3-dicarboxypropyl)-L-cysteinyl-[protein]
Not balanced or not checked.
Compounds:
- L-cysteinyl-[protein] (MNXM1089926; rheaG:10131)
- itaconate (MNXM1747; chebi:17240), C5H4O4, charge -2, SMILES C=C(CC(=O)[O-])C(=O)[O-]
- S-(2,3-dicarboxypropyl)-L-cysteinyl-[protein] (MNXM1091152; rheaG:15737)

The same reaction in each source database:
- Rhea 61028: itaconate + L-cysteinyl-[protein] = S-(2,3-dicarboxypropyl)-L-cysteinyl-[protein]
